Organism: Picosynechococcus sp. (strain ATCC 27264 / PCC 7002 / PR-6) (Agmenellum quadruplicatum)

Sub-pathway: L-threonine from L-aspartate
Step 4 of 5: Homoserine kinase, gene thrB (SYNPCC7002_A0091), UniProt B1XLE7, EC 2.7.1.39
  L-homoserine + ATP = O-phospho-L-homoserine + ADP + H(+) [RHEA:13985]
  Location: Cytoplasm
  Function: Catalyzes the ATP-dependent phosphorylation of L-homoserine to L-homoserine phosphate.
  Evidence for the pathway: by sequence model

Pathway: L-threonine biosynthesis (amino-acid biosynthesis) in Picosynechococcus sp. (strain ATCC 27264 / PCC 7002 / PR-6) (Agmenellum quadruplicatum).
